MNXR187547: heparosan-glucuronate 5-epimerase

Reaction: Heparosan-D-glucuronate (MNXM744201) = Acharan-L-iduronate (MNXM744219)
Mass and charge balanced.
Compounds:
- Heparosan-D-glucuronate (MNXM744201; seedM:cpd36271), C14H20NO12*2, charge -1, SMILES [*]O[C@@H]1O[C@H](C(=O)[O-])[C@@H](O[C@H]2O[C@H](CO)[C@@H](O[*])[C@H](O)[C@H]2NC(C)=O)[C@H](O)[C@H]1O
- Acharan-L-iduronate (MNXM744219; seedM:cpd36377), C14H20NO12*2, charge -1, SMILES [*]O[C@@H]1O[C@@H](C(=O)[O-])[C@@H](O[C@H]2O[C@H](CO)[C@@H](O[*])[C@H](O)[C@H]2NC(C)=O)[C@H](O)[C@H]1O
EC numbers: 5.1.3.36 (heparosan-glucuronate 5-epimerase)

The same reaction in each source database:
- ModelSEED rxn47620: Heparosan-D-glucuronate = Acharan-L-iduronate
